Bacterial Infection Pathways

Organism: Homo sapiens
Source: Reactome R-HSA-9824439; GO: response to bacterium (GO:0009617)

Bacterial infection pathways aim to capture molecular mechanisms of human bacterial diseases related to bacterial adhesion to and invasion of human host cells and tissues, toxigenicity (interaction of bacterially-produced toxins with the human host), and evasion of the host's immune defense.
Bacterial infection pathways currently include some metabolic processes mediated by intracellular Mycobacterium tuberculosis, the actions of clostridial, anthrax, and diphtheria toxins, and the entry of Listeria monocytogenes into human cells.
Clostridial toxins are produced by anaerobic spore-forming gram-positive bacilli of the genus Clostridium. Clostridium tetani causes tetanus, Clostridium botulinum causes botulism, Clostridium perfringens causes gas gangrene, and Clostridium difficile causes pseudomembranous colitis. The anthrax toxin is produced by the aerobic spore-forming gram-positive bacilli of the species Bacillus anthracis. The diphtheria toxin is produced by aerobic nonspore-forming gram-positive bacilli of the species Corynebacterium diphtheriae infected with the bacterial virus corynephage beta. Enterobacterial toxins are produced by pathogenic strains of Enterobacteriaceae, aerobic gram-negative bacilli that are part of normal intestinal flora, such as Escherichia coli.
Mycobacterium tuberculosis bacteria are acid-fast, aerobic, nonspore-forming bacilli that cause tuberculosis, a wide-spread disease that usually affects the lungs.
Listeria monocytogenes bacteria are aerobic nonspore-forming gram-positive bacilli that cause listeriosis.

Part of: Infectious disease
Sub-pathways:
- Listeria monocytogenes entry into host cells
- Uptake and actions of bacterial toxins
- Infection with Mycobacterium tuberculosis
- Infection with Enterobacteria

Members (sub-pathways included) (83): ANTXR1, ANTXR2, ATP6V1H, B2M, CALM1, CALM2, CALM3, CASP4, CBL, CBLL1, CD9, CDH1, CORO1A, CTNNB1, CTNND1, CTSG, DUSP16, EEF2, ENO1, EPCAM, EPS15, FURIN, GBP1, GBP2, GBP4, GBP6, GRB2, GSK3A, GUCY2C, HBA1, HBB, HBEGF, HGS, HSP90AA1, HSP90AB1, KPNA1, KPNB1, LTF, MAP2K1, MAP2K2, MAP2K3, MAP2K4, MAP2K6, MAP2K7, MAPK1, MAPK3, MET, MRC1, NHERF4, NOS2, PDCD6IP, PGK1, RAB5A, RAB7A, RNF213, RPS27A, SFPQ, SH3GL1, SH3GL2, SH3GL3, SH3KBP1, SNAP25, SRC, STAM, STAM2, STX1A, STX1B, SV2A, SV2B, SV2C, SYT1, SYT2, TLR2, TRIM27, TXNRD1, UBA52, UBB, UBC, UBE2D2, UPK1A, VAMP1, VAMP2, VPS33B
Listeria monocytogenes EGD-e genes: inlA, inlB
Listeria monocytogenes EGD genes: inlB
Clostridium phage c-st genes: Unknown
Clostridium botulinum D phage genes: botD
Clostridium botulinum genes: HA-33, botA, botB, botE, botF, botG, ha17, ha70, ntnha
Clostridium tetani E88 genes: tetX
Corynephage beta genes: Unknown
Escherichia coli genes: AAC(6')-Ib, bla, chuA, draE, eltA, eltB, fyuA, hbp, hlyA, hlyB, hlyD, iutA, oqxA, papGI, pef, qnr, rrsA, sta1, sta2, sta3, tetA, tetB, yhjR
Bacillus anthracis genes: cya, lef, pagA
Mycobacterium tuberculosis H37Rv genes: PPE2, Rv1410c, Rv2895c, Rv3364c, Rv3654c, Rv3655c, ahpC, ahpD, ahpE, aldR, bfr, bfrB, cpnT, dlaT, eis, esxA, esxG, esxH, fgd1, glbN, irtA, irtB, katG, lpdC, lprG, lprM, mscR, msrA, ndkA, oppA, oppB, oppC, oppD, pstS1, ptpA, rpoA, rpoB, rpoC, rpoZ, sapM, secA1, secA2, secD, secE, secF, secG, secY, sodB, sodC, tpx, trxA, trxB
Mycobacterium tuberculosis CDC1551 genes: MT2748, ggt-1, trx-2
Escherichia coli K-12 genes: acrA, acrB, acrD, bamA, bamB, bamC, bamD, bamE, bcsA, bcsB, bcsC, bcsE, bcsG, bcsQ, csgA, degP, dppA, dppB, dppC, dppD, dppF, dsbA, emrE, entS, exbB, exbD, fecA, fecB, fecC, fecD, fecE, feoA, feoB, fepA, fepB, fepC, fepD, fepG, fes, fhuB, fhuC, fhuD, fimH, fkpA, gdx, gyrA, gyrB, hlyE, lepB, macA, macB, mdfA, mdtA, mdtB, mdtC, mdtE, mdtF, mppA, mrcB, secA, secE, secG, secY, skp, surA, tolC, tonB, yqjH, yqjI, znuA, znuB, znuC
Escherichia coli ETEC H10407 genes: gspC2, gspD2, gspS2
Escherichia coli 536 genes: sfaS
Klebsiella pneumoniae genes: KPC-2, U33121, armA, bla, blaSHV-12, mrkD, rmtB, rmtC, rmtD, rmtF, rmtG, rmtH
Escherichia coli UTI89 genes: UTI89_C2180, ybtP
Escherichia coli O157:H7 genes: efeB, efeO, efeU, nleF
Escherichia coli O127:H6 str. E2348/69 genes: espC
Shigella flexneri genes: ipaH9.8, ospC3